Ortholog: Demerecviridae tRNA amidotransferase
KEGG ortholog K27911

[Functional classification]
  KEGG Orthology (KO) > Not Included in Pathway or Brite > Unclassified: genetic information processing > Viral proteins
